MACC1 participates in multiple biological processes inside and outside of gastric cancer cells, functioning as an important mediator of the tumor microenvironment
Metastasis-associated in colon cancer-1 in gastric cancer: Beyond metastasis. Zhen-Zhen Wu, et al. World J Gastroenterol. 2016 Aug 7;22(29):6629-6637. PMC4970472, F1

MACC1 participates in multiple biological processes inside and outside of gastric cancer cells, functioning as an important mediator of the tumor microenvironment. MACC1 upregulates markers of epithelial-mesenchymal transition (EMT) to promote tumor metastasis. MACC1 facilitates lymphangiogenesis by increasing extracellular secretion of VEGF-C/D. MACC1 also serves as a transcription factor and increases TWIST1/2 transcription to prompt vasculogenic mimicry (VM) formation. Additionally, MACC1 alters the expression of several glycolytic enzymes by activating the AMPK pathway to enhance the Warburg effect, leading to GC metabolic reprogramming. miRNA-338-3p, a tumor-suppressing microRNA, directly inhibits MACC1 and reverses some pro-tumorigenic properties of MACC1. GC: Gastric cancer.

Automatic matches of the figure's words to Homo sapiens gene names (unchecked): VEGFC, MACC1, PRKAG3, VEGFD, PRKAG2, PRKAG1, PRKAA1, PRKAB2, PRKAA2, PRKAB1
